Curated chemical-gene interactions, Comparative Toxicogenomics Database
Organism: Mus musculus

Effects on cell and tissue processes:
- the compound promotes the reaction [INS protein results in increased establishment of protein localization to plasma membrane], in 3T3-L1 Cells (PMID 30591588)
- the compound promotes the reaction [[INS protein results in increased establishment of protein localization to plasma membrane] which affects the localization of SLC2A4 protein], in 3T3-L1 Cells (PMID 30591588)

Compound: Piromidic Acid (MeSH D010893)
